MNXR159490: Metabolism (Formation/Degradation) of LysGlnPhe

Reaction: L-lysine (MNXM1364268) + L-glutamine (MNXM37) + L-phenylalanine (MNXM741664) = Lysyl-Glutaminyl-Phenylalanine (MNXM744783) + 2 H2O (WATER)
Mass and charge balanced.
Compounds:
- L-lysine (MNXM1364268; chebi:32551), C6H15N2O2, charge 1, SMILES [NH3+]CCCC[C@H]([NH3+])C(=O)[O-]
- L-glutamine (MNXM37; chebi:58359), C5H10N2O3, charge 0, SMILES NC(=O)CC[C@H]([NH3+])C(=O)[O-]
- L-phenylalanine (MNXM741664; chebi:58095), C9H11NO2, charge 0, SMILES [NH3+][C@@H](CC1=CC=CC=C1)C(=O)[O-]
- Lysyl-Glutaminyl-Phenylalanine (MNXM744783; biggM:lysglnphe), C20H32N5O5, charge 1, SMILES NC(=O)CC[C@H](NC(=O)[C@H](N)CCCC[NH3+])C(=O)N[C@H](CC1=CC=CC=C1)C(=O)O
- H2O (WATER; mnx:WATER), H2O, charge 0, SMILES [H]O[H]

The same reaction in each source database:
- BiGG LYSGLNPHEr (Metabolism (Formation/Degradation) of LysGlnPhe): L-Glutamine + L-Lysine + L-Phenylalanine = 2 H2O H2O + Lysyl-Glutaminyl-Phenylalanine
